PCCA deficiency
KEGG variant 5095v1, Homo sapiens
Type: Loss of function
Gene: PCCA  propionyl-CoA carboxylase subunit alpha

[Variations]
  mutations; OmimVar: 232000

[Networks]
  Valine, leucine and isoleucine degradation (nt06024)

[Diseases]
  Propionic acidemia (H00175)

[References]
  Desviat LR et al. New splicing mutations in propionic acidemia. J Hum Genet 51:992-7 (2006) PMID:17051315
